EC 2.1.1.337: reticuline N-methyltransferase

Class: Transferases (EC 2.-.-.-) > Transferring one-carbon groups (EC 2.1.-.-) > Methyltransferases (EC 2.1.1.-)
Reaction catalysed:
- (S)-reticuline + S-adenosyl-L-methionine = (S)-tembetarine + S-adenosyl-L-homocysteine + H(+)
- (S)-corytuberine + S-adenosyl-L-methionine = magnoflorine + S-adenosyl-L-homocysteine
Rhea reactions: (R)-reticuline + S-adenosyl-L-methionine = (R)-tembetarine + S-adenosyl-L-homocysteine + H(+) (RHEA:51516); (S)-reticuline + S-adenosyl-L-methionine = (S)-tembetarine + S-adenosyl-L-homocysteine + H(+) (RHEA:51520); (S)-corytuberine + S-adenosyl-L-methionine = magnoflorine + S-adenosyl-L-homocysteine (RHEA:51524); (S)-tetrahydropapaverine + S-adenosyl-L-methionine = (S)-N-methyltetrahydropapaverine + S-adenosyl-L-homocysteine + H(+) (RHEA:51548); (S)-glaucine + S-adenosyl-L-methionine = (S)-N-methylglaucine + S-adenosyl-L-homocysteine + H(+) (RHEA:51556); (S)-bulbocapnine + S-adenosyl-L-methionine = (S)-N-methylbulbocapnine + S-adenosyl-L-homocysteine + H(+) (RHEA:51560)
Comments:
- The enzyme from opium poppy (Papaver somniferum) can also methylate (R)-reticuline, tetrahydropapaverine, (S)-glaucine and (S)-bulbocapnine.
- It is involved in the biosynthesis of the quaternary benzylisoquinoline alkaloid magnoflorine.

Swiss-Prot proteins (1 in 1 organisms):
- Papaver somniferum (Opium poppy): RNMT (A0A1C9U5X5)
